EC 1.7.1.6: azobenzene reductase (BRENDA) (part 2 of 6)

Protein in Cereibacter sphaeroides: Q8GKS3 [Yan 2004, Liu 2008a, Liu 2008b]; studied in [Chen 2006, Ryan 2017, Suzuki 2019]; Q8GKS3 (AS1.1737) [Bafana 2008b]
Reaction and mechanism in Cereibacter sphaeroides: N,N-dimethyl-1,4-phenylenediamine + aniline + 2 NADP+ = 4-(dimethylamino)azobenzene + 2 NADPH + 2 H+ (the catalytic reaction requires tautomerisation of the azo compound to a quinoneimine and provides a unifying mechanism for the reduction of azo substrates by azoreductases) [Ryan 2017]
Substrates and products in Cereibacter sphaeroides: 1-(4'-carboxyphenylazo)-2-naphthol + NAD(P)H -> 4-amino-1-benzoic acid + NAD(P)+ + 1-amino-2-hydroxynaphthalene (substrate is carboxy-Orange II) [Yan 2004]; 2-[4-(dimethylamino)phenylazo]benzoic acid + NADH -> 2-aminobenzoic acid + N,N-dimethyl-1,4-phenylenediamine + NAD+ (substrate is Methyl red) [Yan 2004]; Acid red G + NADH -> ? [Yan 2004]; Methyl orange + NADH -> ? [Yan 2004]; Red dye I + NADH -> ? [Yan 2004]; Red dye II + NADH -> ? [Yan 2004]; Red dye III + NADH -> ? [Yan 2004]; 2-hydroxy-1,4-naphthoquinone + NADPH + H+ -> ? (lawsone, quinone reductase activity) [Liu 2008a]; 2-methyl-1,4-naphthoquinone + NADPH + H+ -> ? (menadione, quinone reductase activity) [Liu 2008a]; anthraquinone-2,6-disulfonate + NADPH + H+ -> ? (quinone reductase activity) [Liu 2008a]; anthraquinone-2-sulfonate + NADPH + H+ -> ? (quinone reductase activity) [Liu 2008a]; methyl red + NAD(P)H + H+ -> ? [Liu 2008b]; nitrofurazone + NAD(P)H + H+ -> ? [Liu 2008b]; in general, the substrates of azoreductases do not make many specific hydrophilic interactions, which explains the ability of the active site to accommodate a range of hydrophobic substrates [Ryan 2017]; Acid Red 1 + NADPH + H+ -> ? [Suzuki 2019]; Acid Red 14 + NADPH + H+ -> ? [Suzuki 2019]; Methyl Orange + NADPH + H+ -> ? [Suzuki 2019]; Methyl Red + NADPH + H+ -> 2-aminobenzoic acid + N,N-dimethyl-1,4-phenylenediamine + NADP+ [Suzuki 2019]; Orange II + NADPH + H+ -> ? [Suzuki 2019]; Reactive Brilliant Red K-2BP + NADPH + H+ -> ? [Suzuki 2019]; Reactive Brilliant Red X-3B + NADPH + H+ -> ? [Suzuki 2019]; Red Dye I + NADPH + H+ -> ? [Suzuki 2019]; Red Dye II + NADPH + H+ -> ? [Suzuki 2019]; Red Dye III + NADPH + H+ -> ? [Suzuki 2019]
Cofactors in Cereibacter sphaeroides: NADH [Yan 2004, Chen 2006, Liu 2008b]; NADPH [Liu 2008a, Liu 2008b, Ryan 2017]; FMN [Liu 2008b]
Metals and ions in Cereibacter sphaeroides: Mg2+ (stimulates activity) [Yan 2004]; Zn2+ (stimulates activity) [Yan 2004]
Inhibitors (-) in Cereibacter sphaeroides: Cu2+ [Yan 2004]; Mn2+ [Yan 2004]; dicoumarol [Liu 2008a]; Cibacron blue (a competitive NAD(P)H inhibitor) [Ryan 2017]
Ki in Cereibacter sphaeroides: 0.0876 mM for dicoumarol [Liu 2008a]
KM in Cereibacter sphaeroides: 0.28 mM for 2-[4-(dimethylamino)phenylazo]benzoic acid (GST-fusion protein, pH 8.0, 40°C) [Yan 2004]; 0.42 mM for 2-[4-(dimethylamino)phenylazo]benzoic acid (native protein, pH 8.0, 40°C) [Yan 2004]; 2.1 mM for NADH (GST-fusion protein, pH 8.0, 40°C) [Yan 2004]; 2.3 mM for NADH (native protein, pH 8.0, 40°C) [Yan 2004]; 0.0133 mM for anthraquinone-2-sulfonate [Liu 2008a]; 0.0161 mM for anthraquinone-2,6-disulfonate [Liu 2008a]; 0.0162 mM for 2-methyl-1,4-naphthoquinone [Liu 2008a]; 0.0346 mM for 2-Hydroxy-1,4-naphthoquinone [Liu 2008a]; 0.05 mM for Methyl red (NADH-dependent, mutant K109H) [Liu 2008b]; 0.05 mM for NADPH (NADPH-dependent, mutant Y74W) [Liu 2008b]; 0.06 mM for Methyl red (NADH-dependent, wild-type enzyme) [Liu 2008b]; 0.06 mM for NADPH (NADPH-dependent, wild-type enzyme) [Liu 2008b]; 0.09 mM for NADPH (wild-type enzyme) [Liu 2008b]; 0.1 mM for nitrofurazone (NADPH-dependent, mutant K109A) [Liu 2008b]; 0.11 mM for NADPH (mutant Y74W) [Liu 2008b]; 0.12 mM for NADPH (mutant H75N) [Liu 2008b]; 0.12 mM for nitrofurazone (NADPH-dependent, mutant K109H) [Liu 2008b]; 0.13 mM for nitrofurazone (NADPH-dependent, wild-type enzyme) [Liu 2008b]; 0.15 mM for Methyl red (NADH-dependent, mutant K109A) [Liu 2008b]; 0.2 mM for NADPH (NADPH-dependent, mutant K109H) [Liu 2008b]; 0.27 mM for Methyl red (wild-type enzyme) [Liu 2008b]; 0.27 mM for Methyl red (mutant K109H) [Liu 2008b]; 0.31 mM for NADPH (mutant K109A) [Liu 2008b]; 0.34 mM for NADH (mutant K109H) [Liu 2008b]; 0.36 mM for NADH (mutant K109A) [Liu 2008b]; 0.37 mM for NADPH (NADPH-dependent, mutant K109A) [Liu 2008b]; 0.38 mM for NADH (wild-type enzyme) [Liu 2008b]; 0.65 mM for nitrofurazone (NADPH-dependent, mutant Y74W) [Liu 2008b]; 0.66 mM for Methyl red (mutant K109A) [Liu 2008b]; 0.68 mM for NADPH (mutant K109H) [Liu 2008b]; 0.8 mM for Methyl red (mutant H75N) [Liu 2008b]; 1.21 mM for Methyl red (mutant Y74W) [Liu 2008b]
kcat in Cereibacter sphaeroides: 211.2 s-1 for anthraquinone-2,6-disulfonate [Liu 2008a]; 218.4 s-1 for anthraquinone-2-sulfonate [Liu 2008a]; 345 s-1 for 2-Hydroxy-1,4-naphthoquinone [Liu 2008a]; 3278 s-1 for 2-methyl-1,4-naphthoquinone [Liu 2008a]
Specific activity in Cereibacter sphaeroides: 0.65 µmol/min/mg (extract from host strain with Methyl red and NADH as substrates, pH 8.0, 40°C) [Yan 2004]; 1.1 µmol/min/mg (purified recombinant enzyme with Red dye III and NADH as substrates, pH 8.0, 40°C) [Yan 2004]; 8.5 µmol/min/mg (extract from Escherichia coli containing recombinant enzyme with Methyl red and NADH as substrates, pH 8.0, 40°C) [Yan 2004]; 12.6 µmol/min/mg (purified recombinant enzyme with Red dye II and NADH as substrates, pH 8.0, 40°C) [Yan 2004]; 20.3 µmol/min/mg (purified recombinant enzyme with Red dye I and NADH as substrates, pH 8.0, 40°C) [Yan 2004]; 78.9 µmol/min/mg (purified recombinant enzyme with Methyl red and NADH as substrates, pH 8.0, 40°C) [Yan 2004]
Function in Cereibacter sphaeroides: evolution (phylogeny of azoreductases, overview) [Ryan 2017]; physiological function (bacterial azoreductases are associated with the activation of two classes of drug, azo drugs for the treatment of inflammatory bowel disease and nitrofuran antibiotics, mechanism of reduction of azo compounds, overview) [Ryan 2017]
Localisation in Cereibacter sphaeroides: azoreductases are primarily cytosolic enzymes, but have been shown to be secreted during exposure of bacteria to azo dyes [Ryan 2017]
Variants in Cereibacter sphaeroides: H75N (mutation decreases the binding of methyl red and nitrofurazone and has no effect on the bining of NADPH) [Liu 2008b]; K109A (K109 might only be involved in the binding of the 2'-phosphate group of NADPH and have no effect on the binding of NADH) [Liu 2008b]; K109H (K109 might only be involved in the binding of the 2'-phosphate group of NADPH and have no effect on the binding of NADH) [Liu 2008b]; Y74W (mutation decreases the binding of methyl red and nitrofurazone and has no effect on the bining of NADPH) [Liu 2008b]
Molecular weight in Cereibacter sphaeroides: 18700 Da (SDS-PAGE, enzyme from host strain) [Yan 2004]; 44000 Da (SDS-PAGE, recombinant GST-fusion protein) [Yan 2004]; 19000 Da [Chen 2006]
pH optimum in Cereibacter sphaeroides: 8 [Chen 2006]; 7 (quinone reductase activity) [Liu 2008a]; 8.5 (substrate 2-methyl-1,4-naphthoquinone, quinone reductase activity) [Liu 2008a]; 6 (mutants K109H and H75N) [Liu 2008b]; 7 (activity assay) [Liu 2008b]; 9 (mutants K109A and Y74W) [Liu 2008b]
pH range in Cereibacter sphaeroides: 8-9 (maximal activity) [Liu 2008a]
Temperature optimum in Cereibacter sphaeroides: 40 °C (GST-fusion protein) [Yan 2004]; 50 °C (native protein) [Yan 2004]; 50 °C [Chen 2006]; 50 °C (substrate 2-methyl-1,4-naphthoquinone, quinone reductase activity) [Liu 2008a]; 30 °C (activity assay) [Liu 2008b]
Temperature range in Cereibacter sphaeroides: 20-90 °C [Yan 2004]; 20-50 °C [Liu 2008b]
Cloning in Cereibacter sphaeroides: expressed in Escherichia coli BL21(DE3) [Yan 2004]; into the vector pGEX 4T-1 for transformation into Escherichia coli JM109 cells [Liu 2008a]; into the vector pGEX 4T1 [Liu 2008b]; phylogenetic tree [Ryan 2017]
Purification in Cereibacter sphaeroides: recombinant enzyme [Yan 2004]
Application in Cereibacter sphaeroides: environmental protection (potential for the treatment of azo dye contaminated wastewater) [Yan 2004]; drug development (azoreductases from enteric bacteria are targets in the development of drugs for the treatment of colon related disorders) [Ryan 2017]
Names used in Cereibacter sphaeroides: azoreductase [Chen 2006, Liu 2008a, Liu 2008b, Bafana 2008b, Ryan 2017]; AZR [Liu 2008a, Liu 2008b, Suzuki 2019]; class 2 azoreductase [Ryan 2017]; rsAzoR [Ryan 2017]

Protein in Pseudomonas aeruginosa: studied in [Nachiyar 2005, Ryan 2010]; azoR1 (Q9I5F3) [Wang 2009, Ryan 2017]
Reaction and mechanism in Pseudomonas aeruginosa: N,N-dimethyl-1,4-phenylenediamine + aniline + 2 NADP+ = 4-(dimethylamino)azobenzene + 2 NADPH + 2 H+ (ping-pong mechanism) [Ryan 2010]; N,N-dimethyl-1,4-phenylenediamine + aniline + 2 NADP+ = 4-(dimethylamino)azobenzene + 2 NADPH + 2 H+ (the catalytic reaction requires tautomerisation of the azo compound to a quinoneimine and provides a unifying mechanism for the reduction of azo substrates by azoreductases) [Ryan 2017]
Substrates and products in Pseudomonas aeruginosa: Amaranth + NADH -> ? [Nachiyar 2005]; Amido black + NADH -> ? [Nachiyar 2005]; Atul acid black + NADH -> ? [Nachiyar 2005]; Eriochrome blue black + NADH -> ? [Nachiyar 2005]; Navitan fast blue S5R + NADH -> metanilic acid + 1,4-diamino naphtalene + peri acid + NAD+ [Nachiyar 2005]; Orange G + NADH -> ? [Nachiyar 2005]; Tropaeolin + NADH -> ? [Nachiyar 2005]; 4-(4-aminophenylazo)benzenesulfonic acid + NADPH + H+ -> ? (about 25% specific activity compared to balsalazide) [Wang 2009]; balsalazide + NADPH + H+ -> ? (100% specific activity) [Wang 2009]; methyl red + NADH + H+ -> ? (the enzyme exhibits lower activity with NADH compared to NADPH) [Wang 2009]; methyl red + NADPH + H+ -> ? (about 50% specific activity compared to balsalazide) [Wang 2009]; no activity with Amaranth, Tropaeolin, Orange II, Ponceau S, Ponceau BS, and Orange G [Wang 2009]; olsalazine + NADPH + H+ -> ? (less than 10% specific activity compared to balsalazide) [Wang 2009]; sulfasalazine + NADPH + H+ -> ? (about 20% specific activity compared to balsalazide) [Wang 2009]; balsalzide + NADH + H+ -> ? + NAD+ [Ryan 2010]; methyl red + NADPH + H+ -> ? + NADP+ [Ryan 2010]; no substrate: azobenzene [Ryan 2010]; sulfasalazine + NADPH + H+ -> ? + NADP+ [Ryan 2010]; balsalazide + NADPH + H+ -> ? + NADP+ (tautomeric forms of balsalazide occur in solution, reaction mechanism, overview) [Ryan 2017]; in general, the substrates of azoreductases do not make many specific hydrophilic interactions, which explains the ability of the active site to accommodate a range of hydrophobic substrates [Ryan 2017]
Cofactors in Pseudomonas aeruginosa: NADH [Nachiyar 2005]; FMN (dependent on) [Wang 2009]; NADPH [Wang 2009, Ryan 2017]; FMN [Ryan 2010]; NADH (isoforms AzoR2 and AzoR3 prefer NADH over NADPH) [Ryan 2010]; NADPH (isoform AzoR1 prefers NADPH over NADH) [Ryan 2010]
Inhibitors (-) in Pseudomonas aeruginosa: Cu2+ [Nachiyar 2005]; Fe2+ (complete inhibition) [Nachiyar 2005]; Hg2+ [Nachiyar 2005]; Methyl red (substrate inhibition above 0.08 mM) [Ryan 2010]; NaCl (more than 40% of maximum activity up to 2.5 M) [Ryan 2010]; Cibacron blue (a competitive NAD(P)H inhibitor) [Ryan 2017]
KM in Pseudomonas aeruginosa: 0.063 mM for Navitan fast blue S5R (pH 7.0, room temperature) [Nachiyar 2005]; 4.35 mM for NADH (pH 7.0, room temperature) [Nachiyar 2005]; 0.0445 mM for Methyl red (mutant enzyme Y131F, using NADPH as cosubstrate, in 20 mM TrisHCl pH 8.0, temperature not specified in the publication) [Wang 2009]; 0.0927 mM for Methyl red (wild type enzyme, using NADPH as cosubstrate, in 20 mM TrisHCl pH 8.0, temperature not specified in the publication) [Wang 2009]; 0.0986 mM for balsalazide (wild type enzyme, using NADPH as cosubstrate, in 20 mM TrisHCl pH 8.0, temperature not specified in the publication) [Wang 2009]; 0.1029 mM for balsalazide (mutant enzyme Y131F, using NADPH as cosubstrate, in 20 mM TrisHCl pH 8.0, temperature not specified in the publication) [Wang 2009]; 0.535 mM for NADPH (mutant enzyme Y131F, using methyl red as cosubstrate, in 20 mM TrisHCl pH 8.0, temperature not specified in the publication) [Wang 2009]; 0.538 mM for NADH (wild type enzyme, using methyl red as cosubstrate, in 20 mM TrisHCl pH 8.0, temperature not specified in the publication) [Wang 2009]; 0.965 mM for NADH (mutant enzyme Y131F, using methyl red as cosubstrate, in 20 mM TrisHCl pH 8.0, temperature not specified in the publication) [Wang 2009]; 1.197 mM for NADPH (wild type enzyme, using methyl red as cosubstrate, in 20 mM TrisHCl pH 8.0, temperature not specified in the publication) [Wang 2009]; 0.055 mM for balsalzide (isoform AzoR2, pH 8.0, temperature not specified in the publication) [Ryan 2010]; 0.22 mM for sulfasalazine (isoform AzoR3, pH 8.0, temperature not specified in the publication) [Ryan 2010]; 0.26 mM for Methyl red (isoform AzoR1, pH 8.0, temperature not specified in the publication) [Ryan 2010]; 0.298 mM for NADH (isoform AzoR1, pH 8.0, temperature not specified in the publication) [Ryan 2010]; 0.3 mM for Methyl red (isoform AzoR2, pH 8.0, temperature not specified in the publication) [Ryan 2010]; 0.34 mM for balsalzide (isoform AzoR3, pH 8.0, temperature not specified in the publication) [Ryan 2010]; 0.38 mM for sulfasalazine (isoform AzoR2, pH 8.0, temperature not specified in the publication) [Ryan 2010]; 0.525 mM for NADH (isoform AzoR1, pH 8.0, temperature not specified in the publication) [Ryan 2010]; 0.983 mM for Methyl red (isoform AzoR3, pH 8.0, temperature not specified in the publication) [Ryan 2010]; 1.118 mM for sulfasalazine (isoform AzoR1, pH 8.0, temperature not specified in the publication) [Ryan 2010]; 2.447 mM for balsalzide (isoform AzoR1, pH 8.0, temperature not specified in the publication) [Ryan 2010]
KM in Pseudomonas aeruginosa: 10.26 mM for NADPH (isoform AzoR1, pH 8.0, temperature not specified in the publication) [Ryan 2010]
kcat in Pseudomonas aeruginosa: 10 s-1 for NADH (wild type enzyme, using methyl red as cosubstrate, in 20 mM TrisHCl pH 8.0, temperature not specified in the publication) [Wang 2009]; 12.7 s-1 for Methyl red (wild type enzyme, using NADPH as cosubstrate, in 20 mM TrisHCl pH 8.0, temperature not specified in the publication) [Wang 2009]; 19.1 s-1 for Methyl red (mutant enzyme Y131F, using NADPH as cosubstrate, in 20 mM TrisHCl pH 8.0, temperature not specified in the publication) [Wang 2009]; 24.1 s-1 for balsalazide (mutant enzyme Y131F, using NADPH as cosubstrate, in 20 mM TrisHCl pH 8.0, temperature not specified in the publication) [Wang 2009]; 25.2 s-1 for NADH (mutant enzyme Y131F, using methyl red as cosubstrate, in 20 mM TrisHCl pH 8.0, temperature not specified in the publication) [Wang 2009]; 33.6 s-1 for NADPH (wild type enzyme, using methyl red as cosubstrate, in 20 mM TrisHCl pH 8.0, temperature not specified in the publication) [Wang 2009]; 35.5 s-1 for NADPH (mutant enzyme Y131F, using methyl red as cosubstrate, in 20 mM TrisHCl pH 8.0, temperature not specified in the publication) [Wang 2009]; 36.8 s-1 for balsalazide (wild type enzyme, using NADPH as cosubstrate, in 20 mM TrisHCl pH 8.0, temperature not specified in the publication) [Wang 2009]; 0.2 s-1 for balsalzide (isoform AzoR3, pH 8.0, temperature not specified in the publication) [Ryan 2010]; 0.5 s-1 for sulfasalazine (isoform AzoR3, pH 8.0, temperature not specified in the publication) [Ryan 2010]; 0.7 s-1 for balsalzide (isoform AzoR2, pH 8.0, temperature not specified in the publication) [Ryan 2010]; 0.8 s-1 for sulfasalazine (isoform AzoR2, pH 8.0, temperature not specified in the publication) [Ryan 2010]; 1 s-1 for Methyl red (isoform AzoR2, pH 8.0, temperature not specified in the publication) [Ryan 2010]; 2.6 s-1 for sulfasalazine (isoform AzoR1, pH 8.0, temperature not specified in the publication) [Ryan 2010]; 4.8 s-1 for Methyl red (isoform AzoR1, pH 8.0, temperature not specified in the publication) [Ryan 2010]; 11.6 s-1 for Methyl red (isoform AzoR3, pH 8.0, temperature not specified in the publication) [Ryan 2010]; 20 s-1 for balsalzide (isoform AzoR1, pH 8.0, temperature not specified in the publication) [Ryan 2010]
Function in Pseudomonas aeruginosa: evolution (phylogeny of azoreductases, overview) [Ryan 2017]; physiological function (bacterial azoreductases are associated with the activation of two classes of drug, azo drugs for the treatment of inflammatory bowel disease and nitrofuran antibiotics, mechanism of reduction of azo compounds, overview) [Ryan 2017]
Expression in Pseudomonas aeruginosa: down-regulated (in presence of methyl red, expression of isoform AzoR1 increases more than 50%) [Ryan 2010]; up-regulated (in presence of balsalazide, expression of isoform AzoR1 increases by about 50%) [Ryan 2010]; up-regulated (in presence of methyl red or balsalzide, expression of isoform AzoR2 increases 3.5- and 2.5fold, respectively) [Ryan 2010]
Localisation in Pseudomonas aeruginosa: azoreductases are primarily cytosolic enzymes, but have been shown to be secreted during exposure of bacteria to azo dyes [Ryan 2017]
Variants in Pseudomonas aeruginosa: Y131F (the mutant shows increased specific activity with methyl red and reduced specific activity with balsalazide compared to the wild type enzyme) [Wang 2009]
Subunits in Pseudomonas aeruginosa: monomer (1 * 29000, subunit mass by SDS-PAGE, native mass by gel filtration) [Nachiyar 2005]
Molecular weight in Pseudomonas aeruginosa: 29000 Da (SDS-PAGE, native PAGE, gel filtration) [Nachiyar 2005]
pH optimum in Pseudomonas aeruginosa: 7 [Nachiyar 2005]
pH range in Pseudomonas aeruginosa: 5-9 [Nachiyar 2005]
Temperature optimum in Pseudomonas aeruginosa: 35 °C [Nachiyar 2005]
Temperature range in Pseudomonas aeruginosa: 25-50 °C [Nachiyar 2005]
Thermal stability in Pseudomonas aeruginosa: 42-55 °C (whilst wild type AzoR1 loses 50% of its activity after incubation for 10 min at 55°C, mutant enzyme Y131F loses 50% of its activity after exposure to 42°C for 10 min, both enzymes are inactive after 10 min at 80°C) [Wang 2009]
Crystal structure in Pseudomonas aeruginosa: mutant enzyme Y131F in the presence of methyl red, sitting drop vapor diffusion method, using 0.1 M sodium acetate pH 4.5, 1.0 M diammonium hydrogen phosphate [Wang 2009]; structure of balsalazide bound to paAzoR1, PDBs ID 3LT5 [Ryan 2017]
Cloning in Pseudomonas aeruginosa: expressed in Escherichia coli BL21(DE3) pLysS cells [Wang 2009]; phylogenetic tree [Ryan 2017]
Purification in Pseudomonas aeruginosa: Ni-NTA column chromatography [Wang 2009]
Application in Pseudomonas aeruginosa: environmental protection (potential for the treatment of azo dye contaminated wastewater) [Nachiyar 2005]; drug development (azoreductases from enteric bacteria are targets in the development of drugs for the treatment of colon related disorders) [Ryan 2017]
Names used in Pseudomonas aeruginosa: AzoR1 [Wang 2009, Ryan 2010]; azoreductase 1 [Wang 2009]; azoreductase [Ryan 2017]; class 1 azoreductase [Ryan 2017]; paAzoR1 [Ryan 2017]

Protein in Pseudomonas sp.: Orange II azoreductase induced by both Orange II and carboxy-Orange II [Zimmermann 1982]; studied in [Zimmermann 1984]
Natural substrates and products in Pseudomonas sp.: 4-(dimethylamino)azobenzene + 2 NADPH -> N,N-dimethyl-1,4-phenylenediamine + aniline + 2 NADP+ + 2 H+ (key enzyme of azo dye degradation, selective agent during experimental evolution in continuous cultures) [Zimmermann 1984]
Substrates and products in Pseudomonas sp.: 1-(2'-methyl-4'-sulfophenylazo)-2-naphthol + NADH + H+ <=> 4-amino-2-methyl-1-benzenesulfonic acid + NAD+ + 1-amino-2-hydroxynaphthalene [Zimmermann 1982]; 1-(2'-methyl-4'-sulfophenylazo)2-naphthol + NAD(P)H -> 4-amino-2-methyl-1-benzenesulfonic acid + NAD(P)+ + 1-amino-2-hydroxynaphthalene [Zimmermann 1982]; 1-(2'-sulfophenylazo)-2-naphthol + NADH + H+ <=> ? [Zimmermann 1982]; 1-(3'-carboxyphenylazo)-2-naphthol + NAD(P)H -> 3-amino-1-benzoic acid + NAD(P)+ + 1-amino-2-hydroxynaphthalene [Zimmermann 1982]; 1-(3'-phosphophenylazo)-2-naphthol + NAD(P)H -> 3-amino-1-benzenephosphate + NAD(P)+ + 1-amino-2-hydroxynaphthalene [Zimmermann 1982]; 1-(3'-sulfophenylazo)-2-naphthol + NAD(P)H -> 3-amino-1-benzenesulfonic acid + NAD(P)+ + 1-amino-2-hydroxynaphthalene [Zimmermann 1982]; 1-(4'-carboxyphenylazo)-2-hydroxy-6-carboxynaphthalene + NADH + H+ <=> ? [Zimmermann 1982]; 1-(4'-carboxyphenylazo)-2-hydroxy-6-sulfonaphthalene + NAD(P)H -> 4-carboxyphenylamine + NAD(P)+ + 1-amino-2-hydroxy-6-sulfonaphthalene [Zimmermann 1982]; 1-(4'-carboxyphenylazo)-2-naphthol + NAD(P)H -> 4-amino-1-benzoic acid + NAD(P)+ + 1-amino-2-hydroxynaphthalene [Zimmermann 1982]; 1-(4'-carboxyphenylazo)-2-naphthol + NADH + H+ <=> 4-aminobenzoate + NAD+ + ? (i.e. carboxy-Orange II) [Zimmermann 1982]; 1-(4'-nitrophenylazo)-2-hydroxy-6-sulfonaphthalene + NAD(P)H -> 4-nitrophenylamine + NAD(P)+ + 1-amino-2-hydroxy-6-sulfonaphthalene [Zimmermann 1982]; 1-(4'-phosphophenylazo)-2-naphthol + NAD(P)H -> 4-amino-1-benzenephosphate + NAD(P)+ + 1-amino-2-hydroxynaphthalene [Zimmermann 1982]; 1-(4'-sulfonaminophenylazo-)2-naphthol + NAD(P)H -> 4-amino-1-benzenesulfonamine + NAD(P)+ + 1-amino-2-hydroxynaphthalene [Zimmermann 1982]; 1-(4'-sulfophenylazo)-2-hydroxy-6-carboxynaphthalene + NAD(P)H -> 4-sulfophenylamine + NAD(P)+ + 1-amino-2-hydroxy-6-carboxynaphthalene [Zimmermann 1982]; 1-(4'-sulfophenylazo)-2-hydroxy-6-sulfonaphthalene + NAD(P)H -> 4-sulfophenylamine + NAD(P)+ + 1-amino-2-hydroxy-6-sulfonaphthalene [Zimmermann 1982]; 1-phenylazo-2-hydroxy-6-carboxynaphthalene + NAD(P)H -> phenylamine + NAD(P)+ + 1-amino-2-hydroxy-6-carboxynaphthalene [Zimmermann 1982]; 1-phenylazo-2-hydroxy-6-sulfonaphthalene + NAD(P)H -> phenylamine + NAD(P)+ + 1-amino-2-hydroxy-6-sulfonaphthalene [Zimmermann 1982]; 4-(dimethylamino)azobenzene + 2 NADPH -> N,N-dimethyl-1,4-phenylenediamine + aniline + 2 NADP+ + 2 H+ (Orange II azoreductase: requirement for substrates with a 2-naphthol moiety) [Zimmermann 1982, Zimmermann 1984]
Substrates and products in Pseudomonas sp.: 4-[(2-hydroxy-1-naphthalenyl)azo]benzene sulfonic acid + NAD(P)H -> 4-amino-1-benzenesulfonic acid + NAD(P)+ + 1-amino-2-hydroxynaphthalene (trivial name Orange II) [Zimmermann 1982]; Solar Orange + NADPH -> ? [Zimmermann 1982]; 1-(4'-carboxyphenylazo)-4-naphthol + NAD(P)H -> 4-amino-1-benzoic acid + NAD(P)+ + 1-amino-4-hydroxynaphthalene [Zimmermann 1984]; 1-(4'-sulfophenyl-N-methylhydrazo)-4-naphthol + NADH + H+ <=> ? (i.e. carboxy-Orange I) [Zimmermann 1984]; 1-(4'-sulfophenylazo)-4-anthranol + NADH + H+ <=> ? [Zimmermann 1984]; 1-(4'-sulfophenylazo)-4-naphthol + NADH + H+ <=> ? [Zimmermann 1984]; 4-(dimethylamino)azobenzene + 2 NADPH -> N,N-dimethyl-1,4-phenylenediamine + aniline + 2 NADP+ + 2 H+ (Orange I azoreductase: absolute requirement for a hydroxyl group in 4'-position of the naphthol ring of the substrate molecule) [Zimmermann 1984]; 4-[(4-hydroxy-1-naphthalenyl)azo]benzene sulfonic acid + NAD(P)H -> 4-amino-benzenesulfonic acid + 1-amino-4-hydroxynaphthalene + NADP+ (trivial name Orange I) [Zimmermann 1984]
Cofactors in Pseudomonas sp.: NADH [Zimmermann 1982, Zimmermann 1984]; NADPH [Zimmermann 1982, Zimmermann 1984]
Inhibitors (-) in Pseudomonas sp.: Orange II (substrate inhibition at high concentration) [Zimmermann 1982]; Orange I (substrate inhibition) [Zimmermann 1984]
KM in Pseudomonas sp.: 0.0009 mM for 1-phenylazo-2-hydroxy-6-sulfonaphthalene [Zimmermann 1982]; 0.001 mM for 1-(4'-sulfophenylazo)-2-naphthol [Zimmermann 1982]; 0.0013 mM for 1-(2'-methyl-4'-sulfophenylazo)-2-naphthol [Zimmermann 1982]; 0.0014 mM for 1-phenylazo-2-hydroxy-6-carboxynaphthalene [Zimmermann 1982]; 0.0015 mM for 1-(3'-carboxyphenylazo)-2-naphthol [Zimmermann 1982]; 0.0018 mM for 1-(3'-sulfophenylazo)-2-naphthol [Zimmermann 1982]; 0.0018 mM for 1-(4'-nitrophenylazo)-2-hydroxy-6-sulfonaphthalene [Zimmermann 1982]; 0.005 mM for NADPH [Zimmermann 1982]; 0.0052 mM for 1-(4'-phosphophenylazo)-2-naphthol [Zimmermann 1982]; 0.008 mM for 1-(4'-carboxyphenylazo)-2-naphthol [Zimmermann 1982]; 0.0105 mM for 1-(3'-phosphophenylazo)-2-naphthol [Zimmermann 1982]; 0.013 mM for 1-(4'-carboxyphenylazo)-2-hydroxy-6-carboxynaphthalene [Zimmermann 1982]; 0.0132 mM for 1-(4'-sulfophenylazo)-2-hydroxy-6-carboxynaphthalene [Zimmermann 1982]; 0.0137 mM for 1-(2'-sulfophenylazo)-2-naphthol [Zimmermann 1982]; 0.0148 mM for 1-(4'-sulfoaminophenylazo)-2-naphthol [Zimmermann 1982]; 0.017 mM for 1-(4'-sulfophenylazo)-2-hydroxy-6-sulfonaphthalene [Zimmermann 1982]; 0.0198 mM for 1-(4'-carboxyphenylazo)-2-hydroxy-6-sulfonaphthalene [Zimmermann 1982]; 0.18 mM for NADH [Zimmermann 1982]; 0.0011 mM for NADPH [Zimmermann 1984]; 0.0024 mM for 1-(4'-carboxyphenylazo)-4-naphthol [Zimmermann 1984]; 0.0026 mM for 1-(4'-sulfophenylazo)-4-naphthol [Zimmermann 1984]; 0.04 mM for 1-(4'-sulfophenyl-N-methylhydrazo)-4-naphthol [Zimmermann 1984]; 0.054 mM for NADH [Zimmermann 1984]; 0.204 mM for 1-(4'-sulfophenylazo)-4-anthranol [Zimmermann 1984]
Specific activity in Pseudomonas sp.: 2868 µmol/min/mg (orange I azoreductase, strain KF24) [Zimmermann 1982]; 17830 µmol/min/mg (orange II azoreductase, strain KF46) [Zimmermann 1982]; 2.87 µmol/min/mg [Zimmermann 1984]; 2868 µmol/min/mg [Zimmermann 1984]
Subunits in Pseudomonas sp.: monomer (1 * 30000, strain KF46, SDS-PAGE, Orange II azoreductase) [Zimmermann 1982]; monomer (1 * 20200, strain K24, SDS-PAGE, Orange I azoreductase) [Zimmermann 1984]
Molecular weight in Pseudomonas sp.: 30000 Da (1 * 30000, strain KF46, SDS-PAGE, Orange II azoreductase) [Zimmermann 1982]; 32000 Da (strain KF 46, gel filtration, Orange II azoreductase) [Zimmermann 1982]; 20200 Da (1 * 20200, strain K24, SDS-PAGE, Orange I azoreductase) [Zimmermann 1984]; 21500 Da (strain KF 24, gel filtration, Orange I azoreductase) [Zimmermann 1984]
pH optimum in Pseudomonas sp.: 5-8 (Orange II + NADH) [Zimmermann 1982]; 6.5 (carboxy-Orange II + NADH) [Zimmermann 1982]; 6.2 (Orange I) [Zimmermann 1984]; 6.8 (carboxy-Orange I) [Zimmermann 1984]
Temperature optimum in Pseudomonas sp.: 45 °C [Zimmermann 1982]; 41 °C [Zimmermann 1984]
Temperature range in Pseudomonas sp.: 20-50 °C (20 C: about 25% activity with carboxy-Orange II, about 30% activity with Orange II, 50 C: about 95% activity with carboxy-Orange II, about 80% activity with Orange II) [Zimmermann 1982]
Thermal stability in Pseudomonas sp.: 35 °C (stable below) [Zimmermann 1982]
Storage in Pseudomonas sp.: -20°C, 50% glycerol, several months [Zimmermann 1982]
Names used in Pseudomonas sp.: Orange I azoreductase [Zimmermann 1984]

Protein in Rattus norvegicus: studied in [Huang 1979a, Huang 1979b, Moreno 1984, Fujita 1982, Mallett 1982, Mallett 1978, Mallett 1977, Smith 1969, Daniel 1969, Ketterer 1968, Singh 1997, Singh 1998]
Substrates and products in Rattus norvegicus: 2'-carboxy-4-N,N-dimethylazobenzene + NAD(P)H -> 2-carboxy-1-phenylamine + N,N-dimethyl-1,4-phenylenediamine + NADP+ (trivial name methyl red) [Huang 1979a]; 4-(dimethylamino)azobenzene + 2 NADPH -> N,N-dimethyl-1,4-phenylenediamine + aniline + 2 NADP+ + 2 H+ (specific for reduction of methyl red) [Huang 1979a]; methyl red + 2 NADH + 2 H+ <=> 2-aminobenzoic acid + N,N-dimethyl-1,4-phenylenediamine + 2 NAD+ [Huang 1979a]; methyl red + NADH + H+ <=> ? [Huang 1979a]; 2 ferricyanide + NADPH -> 2 ferrocyanide + NADP+ + H+ [Huang 1979b]; 4-(dimethylamino)azobenzene + 2 NADPH -> N,N-dimethyl-1,4-phenylenediamine + aniline + 2 NADP+ + 2 H+ (electron transport protein) [Huang 1979b]; NADPH + 9,10-phenanthrenequinone -> NADP+ + 9,10-phenanthrenequinol [Huang 1979b]; NADPH + H+ + 1,4-benzoquinone -> NADP+ + 1,4-benzoquinol [Huang 1979b]; NADPH + H+ + 1,4-naphthoquinone -> NADP+ + 1,4-naphthoquinol [Huang 1979b]; NADPH + H+ + oxidized 2,6-dichlorophenolindophenol -> NADP+ + reduced 2,6-dichlorophenolindophenol [Huang 1979b]; NADPH + oxidized cytochrome c -> NADP+ + reduced cytochrome c (in the presence of menadione as electron carrier) [Huang 1979b]; 2,2'-(1,8-dihydroxy-3,6-disulfonaphthalene-2,7-bis-azo)-bis(benzenearsonic acid) + NAD(P)H -> ? (reduced to an anion free radical by an outer membrane azoreductase) [Moreno 1984]; 4-(dimethylamino)azobenzene + 2 NADPH -> N,N-dimethyl-1,4-phenylenediamine + aniline + 2 NADP+ + 2 H+ [Moreno 1984, Fujita 1982, Mallett 1982, Mallett 1978, Mallett 1977, Smith 1969, Daniel 1969, Ketterer 1968]; 1-(4-sulfo-1-naphthylazo)-2-naphthol-3,6-disulfonic acid + NADPH -> alpha-naphthylamine-4-sulfonic acid + beta-naphthol-3,6-disulfonic acid + NADP+ (trivial name amaranth, activity in liver microsomes) [Fujita 1982]; 1-(4-sulfo-1-naphthylazo)-2-naphthol-3,6-disulfonic acid + NADPH -> alpha-naphthylamine-4-sulfonic acid + beta-naphthol-3,6-disulfonic acid + NADP+ (activity in liver microsomes, reduces also the dyes Red 2G, Red 10B, Carmoisine and Ponceau 4R) [Mallett 1982]; amaranth + NADPH + H+ <=> ? [Mallett 1982]; 1,2-dimethyl-4(p-carboxyphenylazo)-5-hydroxybenzene + NADPH -> 1,2-dimethyl-4-amino-5-hydroxybenzene + p-carboxyphenylamine + NADP+ [Smith 1969]; 3-methyl-4-(2-chlorophenylhydrazone)-isoxazol-5-one + NAD(P)H -> o-chloroaniline + ? (fungicide, trivial name drazoxolon, 90-80% activity with NADH) [Daniel 1969]
Cofactors in Rattus norvegicus: FAD (one mol of enzyme contains 2 mol of FAD) [Huang 1979a]; flavin (typical flavoprotein absorption spectrum) [Huang 1979a]; NADH [Huang 1979a, Daniel 1969]; NADPH [Huang 1979a, Fujita 1982, Daniel 1969, Ketterer 1968]; FAD (increases activity) [Fujita 1982, Mallett 1982, Mallett 1977, Smith 1969, Daniel 1969]; riboflavin (activation) [Fujita 1982, Mallett 1982]; apparent non-identity of cytochrome c reductase and flavin-dependent azoreductase activity [Mallett 1978]; FAD (prosthetic group) [Ketterer 1968]
Metals and ions in Rattus norvegicus: dicoumarol [Huang 1979b, Daniel 1969]
Activators (+) in Rattus norvegicus: FMN (enzyme contains no FMN) [Huang 1979a]; FMN (increases activity) [Fujita 1982, Mallett 1982]; methylviologen (activation) [Fujita 1982]; furazolidone [Smith 1969]; Nitrofurantoin [Smith 1969]; nitrofurazone [Smith 1969]
Inhibitors (-) in Rattus norvegicus: dicoumarol (0.0001 mM, 50% inhibition of methyl red reduction, 0.0004 mM, 90% inhibition, competitive vs. NADPH noncompetitve vs. methyl red) [Huang 1979b]; CO (noncompetitive vs. amaranth) [Fujita 1982]; dicoumarol [Daniel 1969]; 4-Dimethylaminoazobenzene [Ketterer 1968]; fatty acids (oxidized unsaturated) [Ketterer 1968]
Ki in Rattus norvegicus: 0.00003 mM for dicoumarol (vs. NADPH) [Huang 1979b]; 0.00011 mM for dicoumarol (vs. methyl red) [Huang 1979b]; 0.006 mM for CO [Fujita 1982]
KM in Rattus norvegicus: 0.25 mM for NADPH [Huang 1979a]; 0.32 mM for Methyl red [Huang 1979a]; 0.4 mM for NADH [Huang 1979a]; 0.00645 mM for CO [Fujita 1982]; 0.034 mM for Amaranth [Mallett 1982]; 0.12 mM for 1,2-dimethyl-4-(p-carboxyphenylazo)-5-hydroxy-benzene [Smith 1969]
Specific activity in Rattus norvegicus: 17.83 µmol/min/mg [Huang 1979a]; 57 µmol/min/mg [Huang 1979b]; 0.00191 µmol/min/mg (activity in liver microsomes) [Mallett 1978]; 0.011 µmol/min/mg (activity in liver microsomes after flavin treatment) [Mallett 1978]; 0.0028 µmol/min/mg (continuous assay for hepatic microsomal azo reductase) [Mallett 1977]; 0.067 µmol/min/mg (activity in liver supernatant fraction) [Smith 1969]; 0.0035 µmol/min/mg (activity in caecal suspension with amaranth) [Singh 1997]; 0.0035 µmol/min/mg (activity in liver microsomes with amaranth) [Singh 1997]; 0.004 µmol/min/mg (activity in liver microsomes with carmoisine) [Singh 1997]; 0.004 µmol/min/mg (activity in liver microsomes with Fast Red E) [Singh 1997]; 0.008 µmol/min/mg (activity in liver microsomes with Ponceau 4R) [Singh 1997]; 0.054 µmol/min/mg (activity in caecal suspension with carmoisine) [Singh 1997]; 0.076 µmol/min/mg (activity in caecal suspension with Fast Red E) [Singh 1997]; 0.129 µmol/min/mg (activity in caecal suspension with Ponceau 4R) [Singh 1997]
Localisation in Rattus norvegicus: cytosol [Huang 1979a]; mitochondrion (activity higher in crude outer mitochondrial membrane fraction than in mitoplast and intact mitochondria) [Moreno 1984]; soluble [Moreno 1984]; endoplasmic reticulum (i.e. microsomes) [Fujita 1982]
Source tissue in Rattus norvegicus: liver [Huang 1979a, Huang 1979b, Moreno 1984, Fujita 1982, Mallett 1982, Smith 1969, Daniel 1969, Ketterer 1968]; cecum (microbiol azoreductase activity) [Singh 1998]; intestine (microbiol azoreductase activity in large intestine) [Singh 1998]
Subunits in Rattus norvegicus: dimer (2 * 30000, SDS-PAGE) [Huang 1979a]
Molecular weight in Rattus norvegicus: 30000 Da (2 * 30000, SDS-PAGE) [Huang 1979a]; 52000 Da (gel filtration) [Huang 1979a]
pH optimum in Rattus norvegicus: 5.5-6 [Huang 1979a]
pH range in Rattus norvegicus: 4-7 (pH 4.0: about 25% activity, pH 7.0: about 20% activity) [Huang 1979a]
Purification in Rattus norvegicus: partially [Daniel 1969]

References:
[Huang 1979a] Huang, M.T.; Miwa, G.T.; Lu, A.Y.H. Rat liver cytosolic azoreductase. Purification and characterization (1979), J. Biol. Chem., 254, 3930-3934.
[Huang 1979b] Huang, M.T.; Miwa, G.T.; Cronheim, N.; Lu, A.Y.H. Rat liver cytosolic azoreductase. Electron transport properties and the mechanism of dicumarol inhibition of the purified enzyme (1979), J. Biol. Chem., 254, 11223-11227.
[Zimmermann 1982] Zimmermann, T.; Kulla, H.G.; Leisinger, T. Properties of purified Orange II azoreductase, the enzyme initiating azo dye degradation by Pseudomonas KF46 (1982), Eur. J. Biochem., 129, 197-203.
[Zimmermann 1984] Zimmermann, T.; Gasser, F.; Kulla, H.G.; Leisinger, T. Comparison of two bacterial azoreductases acquired during adaptation to growth on azo dyes (1984), Arch. Microbiol., 138, 37-43.
[Moreno 1984] Moreno, S.N.J.; Mason, R.P.; Docampo, R. Ca2+ and Mg2+-enhanced reduction of arsenazo III to its anion free radical metabolite and generation of superoxide anion by an outer mitochondrial membrane azoreductase (1984), J. Biol. Chem., 259, 14609-14616.
[Fujita 1982] Fujita, S.; Peisach, J. The stimulation of microsomal azoreduction by flavins (1982), Biochim. Biophys. Acta, 719, 178-189.
[Mallett 1982] Mallett, A.K.; King, L.J.; Walker, R. A continuous spectrophotometric determination of hepatic microsomal azo reductase activity and its dependence on cytochrome P-450 (1982), Biochem. J., 201, 589-595.
[Mallett 1978] Mallett, A.K.; Walker, R.; King, L.J. The apparent non-identity of cytochrome c reductase and flavin-dependent azoreductase activities (1978), Biochem. Soc. Trans., 6, 1302-1305.
[Mallett 1977] Mallett, A.K.; King, L.J.; Walker, R. A continuous assay for hepatic microsomal azo reductase (1977), Biochem. Soc. Trans., 5, 1522-1524.
[Smith 1969] Smith, E.J.; Van Loon, E.J. 1,2-Dimethyl-4-(p-carboxyphenylazo)-5-hydroxybenzene. A convenient substrate for the measurement of azo reductase (1969), Anal. Biochem., 31, 315-320.
[Daniel 1969] Daniel, J.W. A soluble aerobic reduced nicotinamideadenine dinucleotide (phosphate) azoreductase (1969), Biochem. J., 11, 19P-20P.
[Ketterer 1968] Ketterer, B.; Ross-Mansell, P.; Davidson, H. The effect of 4-dimethylaminoazobenzene and corn oil on azo-dye reductase in the rat liver (1968), Biochem. J., 107, 15P-16P.
[Singh 1997] Singh, S.; Das, M.; Khanna, S.K. Comparative azo reductase activity of red azo dyes through caecal and hepatic microsomal fraction in rats (1997), Indian J. Exp. Biol., 35, 1016-1018.
[Singh 1998] Singh, S.; Das, M.; Khanna, S.K. Azo reductase activity of microbial population from gastrointestinal tract segments of various animals species (1998), Indian J. Exp. Biol., 36, 99-103.
[Nachiyar 2005] Nachiyar, C.V.; Rajakumar, G.S. Purification and characterization of an oxygen insensitive azoreductase from Pseudomonas aeruginosa (2005), Enzyme Microb. Technol., 36, 503-509.
[Yan 2004] Yan, B.; Zhou, J.; Wang, J.; Du, C.; Hou, H.; Song, Z.; Bao, Y. Expression and characteristics of the gene encoding azoreductase from Rhodobacter sphaeroides AS1.1737 (2004), FEMS Microbiol. Lett., 236, 129-136.
[Chen 2006] Chen, H. Recent advances in azo dye degrading enzyme research (2006), Curr. Protein Pept. Sci., 7, 101-111.
[Liu 2008a] Liu, G.; Zhou, J.; Jin, R.; Zhou, M.; Wang, J.; Lu, H.; Qu, Y. Enhancing survival of Escherichia coli by expression of azoreductase AZR possessing quinone reductase activity (2008), Appl. Microbiol. Biotechnol., 80, 409-416.
[Liu 2008b] Liu, G.; Zhou, J.; Wang, J.; Yan, B.; Li, J.; Lu, H.; Qu, Y.; Jin, R. Site-directed mutagenesis of substrate binding sites of azoreductase from Rhodobacter sphaeroides (2008), Biotechnol. Lett., 30, 869-875.
[Bafana 2008b] Bafana, A.; Chakrabarti, T. Lateral gene transfer in phylogeny of azoreductase enzyme (2008), Comput. Biol. Chem., 32, 191-197.
[Wang 2009] Wang, C.; Laurieri, N.; Abuhammad, A.; Lowe, E.; Westwood, I.; Ryan, A.; Sim, E. Role of tyrosine 131 in the active site of paAzoR1, an azoreductase with specificity for the inflammatory bowel disease prodrug balsalazide (2009), Acta Crystallogr. Sect. F, 66, 2-7.
[Ryan 2010] Ryan, A.; Wang, C.; Laurieri, N.; Westwood, I.; Sim, E. Reaction mechanism of azoreductases suggests convergent evolution with quinone oxidoreductases (2010), Protein Cell, 1, 780-790.
[Ryan 2017] Ryan, A. Azoreductases in drug metabolism (2017), Br. J. Pharmacol., 174, 2161-2173 .
[Suzuki 2019] Suzuki, H. Remarkable diversification of bacterial azoreductases primary sequences, structures, substrates, physiological roles, and biotechnological applications (2019), Appl. Microbiol. Biotechnol., 103, 3965-3978 .